Data on one enzyme class from the literature (BRENDA)
Reaction: S-adenosyl-L-methionine + precorrin-3B = S-adenosyl-L-homocysteine + precorrin-4

Reaction and mechanism:
- S-adenosyl-L-methionine + precorrin-3B = S-adenosyl-L-homocysteine + precorrin-4 (mechanism for ring contraction); Pseudomonas denitrificans (nom. rej.) [Scott 1993]

Natural substrates and products:
- Paracoccus denitrificans uses the aerobic pathway for cobalamin biosynthesis; Paracoccus denitrificans [Shearer 1999]
- the organism performs the aerobic cobalamin biosynthesis variant; Pseudomonas denitrificans (nom. rej.) [Roessner 2002]
- the organism performs the anaerobic cobalamin biosynthesis variant, the gene cbiH of Propionibacterium freudenreichii is organized in a single ORF with genes cbiE and cbiG, overview; Propionibacterium freudenreichii [Roessner 2002]
- S-adenosyl-L-methionine + cobalt-precorrin-3B -> S-adenosyl-L-homocysteine + cobalt-precorrin-4 (enzyme is involved in the anaerobic cobalamin biosynthesis, pathway overview); Pseudomonas denitrificans (nom. rej.), Propionibacterium freudenreichii [Roessner 2002]
- S-Adenosyl-L-methionine + precorrin-3B -> ? (the enzyme is involved in the cobalamin biosynthetic pathway); Pseudomonas denitrificans (nom. rej.), Pseudomonas denitrificans (nom. rej.) SC510 (RifT) [Roessner 1995, Crouzet 1990, Scott 1993, Debussche 1993]
- S-Adenosyl-L-methionine + precorrin-3B -> S-Adenosyl-L-homocysteine + precorrin-4 (enzyme is involved in the aerobic cobalamin biosynthesis); Paracoccus denitrificans [Shearer 1999]

Substrates and products:
- S-adenosyl-L-methionine + cobalt-precorrin-3 -> S-adenosyl-L-homocysteine + cobalt-precorrin-4 (C-17 methylation and ring contraction); Pseudomonas denitrificans (nom. rej.), Propionibacterium freudenreichii [Roessner 2002]
- S-Adenosyl-L-methionine + precorrin-3B -> S-Adenosyl-L-homocysteine + precorrin-4; Pseudomonas denitrificans (nom. rej.), Paracoccus denitrificans [Scott 1993, Shearer 1999]

Subunits:
- x * 91400, about, cbiEGH protein, amino acid sequence calculation and SDS-PAGE; Propionibacterium freudenreichii [Roessner 2002]
- dimer (2 * 27104, calculation from nucleotide sequence); Pseudomonas denitrificans (nom. rej.) [Crouzet 1990]
- dimer (x * 27000, SDS-PAGE); Pseudomonas denitrificans (nom. rej.) [Debussche 1993]

Molecular weight:
- 27000 Da (x * 27000, SDS-PAGE); Pseudomonas denitrificans (nom. rej.) [Debussche 1993]
- 27104 Da (2 * 27104, calculation from nucleotide sequence); Pseudomonas denitrificans (nom. rej.) [Crouzet 1990]
- 91400 Da (x * 91400, about, cbiEGH protein, amino acid sequence calculation and SDS-PAGE); Propionibacterium freudenreichii [Roessner 2002]

Cloning:
- gene cbiEGH, the gene cbiH of Propionibacterium freudenreichii is organized in a single ORF with genes cbiE and cbiG, DNA and amino acid sequence determination and analysis, genetic organization, co-overexpression of enzymes and reconstruction of the anaerobic cobalamin biosynthetic pathway in Escherichia coli in a construct comprising several genes, overview; Propionibacterium freudenreichii [Roessner 2002]
- gene cobJ, DNA and amino acid sequence determination and analysis, phylogenetic analysis, expression in a pleiotropic mutant strain high has a severe defect in anaerobic growth, the phenotype can be reversed by cobalamin and complemented by expression of genes of the cobalamin biosynthetic pathway, overview; Paracoccus denitrificans [Shearer 1999]
- overexpression in Escherichia coli; Pseudomonas denitrificans (nom. rej.) [Crouzet 1990]

Enzyme: EC 2.1.1.131: precorrin-3B C17-methyltransferase.
Class: Transferases > Transferring one-carbon groups > Methyltransferases
Synonyms: Gene cobJ enzyme, Precorrin-3 C-17 methyltransferase, Precorrin-3 methylase, Precorrin-3 methyltransferase, Precorrin-3B methyltransferase, Precorrin-4 synthase, SAM-dependent C-17 methyl transferase, Synthase, precorrin-4
BRENDA pathways: vitamin B12 metabolism
KEGG pathways: Porphyrin metabolism
MetaCyc pathways: cob(II)yrinate a,c-diamide biosynthesis I (early cobalt insertion); cob(II)yrinate a,c-diamide biosynthesis II (late cobalt incorporation)
Protein:
- Pseudomonas denitrificans (nom. rej.) [Roessner 1995, Crouzet 1990, Scott 1993, Debussche 1993]
- gene cobJ; Pseudomonas denitrificans (nom. rej.) [Roessner 2002]
- i.e. Propionibacterium shermanii, gene cbiH; Propionibacterium freudenreichii [Roessner 2002]
- cobJ (Q9R9K1) (gene cobJ); Paracoccus denitrificans [Shearer 1999]
Names used:
- Precorrin-3B methyltransferase; Paracoccus denitrificans [Shearer 1999]

References:
[Roessner 1995] Roessner, C.A.; Spencer, J.B.; Ozaki, S.; Min, C.; Atshaves, B.P.; Nayar, P.; Anousis, N.; Stolowich, N.J.; Holderman, M.T.; Scott, A.I. Overexpression in Escherichia coli of 12 vitamin B12 biosynthetic enzymes (1995), Protein Expr. Purif., 6, 155-163.
[Crouzet 1990] Crouzet, J.; Cameron, B.; Cauchois, L.; Rigault, S.; Rouyez, M.C.; Blanche, F.; Thibaut, D.; Debussche, L. Genetic and sequence analysis of an 8.7-kilobase Pseudomonas denitrificans fragment carrying eight genes involved in transformation of precorrin-2 to cobyrinic acid (1990), J. Bacteriol., 172, 5980-5990.
[Scott 1993] Scott, A.I.; Roessner, C.A.; Stolowich, N.J.; Spencer, J.B.; Min, C.; Ozaki, S.I. Biosynthesis of vitamin B12. Discovery of the enzymes for oxidative ring contraction and insertion of the fourth methyl group (1993), FEBS Lett., 331, 105-108.
[Debussche 1993] Debussche, L.; Thibaut, D.; Cameron, B.; Crouzet, J.; Blanche, F. Biosynthesis of the corrin macrocycle of coenzyme B12 in Pseudomonas denitrificans (1993), J. Bacteriol., 175, 7430-7440.
[Shearer 1999] Shearer, N.; Hinsley, A.P.; Van Spanning, R.J.; Spiro, S. Anaerobic growth of Paracoccus denitrificans requires cobalamin: characterization of cobK and cobJ genes (1999), J. Bacteriol., 181, 6907-6913.
[Roessner 2002] Roessner, C.A.; Huang, K.X.; Warren, M.J.; Raux, E.; Scott, A.I. Isolation and characterization of 14 additional genes specifying the anaerobic biosynthesis of cobalamin (vitamin B12) in Propionibacterium freudenreichii (P. Shermanii) (2002), Microbiology, 148, 1845-1853.